Curated chemical-gene interactions, Comparative Toxicogenomics Database
Organism: Danio rerio

Interactions in context:
- the compound inhibits the reaction [[6-fluorotestosterone co-treated with Norgestrel] binds to and results in increased activity of AR protein] (PMID 33049310)
- the compound binds to and results in increased activity of ESR1 protein (PMID 33049310)
- the compound binds to and results in increased activity of ESR2A protein (PMID 33049310)
- the compound binds to and results in increased activity of ESR2B protein (PMID 33049310)

Effects on cell and tissue processes:
- the compound results in increased chemosensory behavior (PMID 29499247)
- the compound results in decreased embryonic morphogenesis, in Embryo, Nonmammalian (PMID 27492224)
- the compound results in increased positive regulation of locomotion involved in locomotory behavior (PMID 29499247)

Compound: kaempferol (MeSH C006552)
